The Biosynthetic Machinery for Stravidins, Biotin Antimetabolites
Discovery of the Biosynthetic Machinery for Stravidins, Biotin Antimetabolites. Rana Montaser, et al. ACS Chem Biol. ;15(5):1134-1140. PMC7230017, F3

Comparison of different pathways for the production of amino acid monomers from chorismate. Chorismic acid is converted to prephenic acid (upper pathway) by the action of chorismate mutases (e.g: AroQ, PheA, TyrA). The canonical aromatic decarboxylation produces aromatic amino acids (prephenate dehydratase (Pht) for Phe and prephenate dehydrogenase (Phd) for Tyr). An unusual nonaromatic decarboxylation of prephenate is catalyzed by a group of prephenate decarboxylases (PDXs) which include BacA (anticapsin in bacilysin), SalX (tetrahydro-phenylalanine (H4Phe) in salinisporamide) and AerD (Choi in aeruginoside 126A). In secondary metabolism, chorismic acid is converted to 8 by a 4-amino-4-deoxychorismate synthase (such as CmlB (chloramphenicol) and SvnN (stravidin)). Similar to the upper pathway, 8 rearranges to 9 by the action of a mutase (CmlD (chloramphenicol) and SvnK (stravidin)). In chloramphenicol biosynthesis, a typical aromatic decarboxylation is catalyzed by CmlC, followed by an aminotransferase to give the monomer p-amino phenyl alanine. However, for Acm (4), a unique nonaromatic decarboxylation retains the 1,4 cyclohexadiene functionality as in the prephenate skeletal structure, and we propose a novel PDX is catalyzing this step. Unusual nonaromatic decarboxylation pathways are highlighted.
